Organism: Homo sapiens

Receptors in cell-cell communication lists:
- PILRA (Paired immunoglobulin-like type 2 receptor alpha): listed by ConnectomeDB2025; PMID 22396535

Ligand: NPDC1
Protein name: Neural proliferation differentiation and control protein 1